MNXR159221: Lysophospholipase(C18:1)

Reaction: Lysophosphatidyl choline(plasmodium,C18:1) + H2O = (9Z)-octadecenoate + sn-glycerol 3-phosphocholine
Not balanced or not checked.

The same reaction in each source database:
- BiGG LPASE_18_3 (Lysophospholipase(C18:1)): Sn-Glycero-3-phosphocholine + H+ + Octadecenoate (n-C18:1) = H2O H2O + Lysophosphatidyl choline(plasmodium,C18:1)
